EC 1.5.1.51: N-[(2S)-2-amino-2-carboxyethyl]-L-glutamate dehydrogenase

Class: Oxidoreductases (EC 1.-.-.-) > Acting on the CH-NH group of donors (EC 1.5.-.-) > With NAD(+) or NADP(+) as acceptor (EC 1.5.1.-)
Reaction catalysed:
- N-[(2S)-2-amino-2-carboxyethyl]-L-glutamate + NAD(+) + H2O = (S)-2,3-diaminopropanoate + 2-oxoglutarate + NADH + H(+)
Rhea reactions: N-[(2S)-2-amino-2-carboxyethyl]-L-glutamate + NAD(+) + H2O = (S)-2,3-diaminopropanoate + 2-oxoglutarate + NADH + H(+) (RHEA:51928)
Comments:
- The enzyme, characterized from the bacterium Staphylococcus aureus, is involved in the biosynthesis of the siderophore staphyloferrin B.
Pathways recorded on its proteins:
- Siderophore biosynthesis (1)

Swiss-Prot proteins (1 in 1 organisms):
- Staphylococcus aureus (strain NCTC 8325 / PS 47): sbnB (Q2G1N2)
